MNXR148510: galactosylceramide sulfotransferase

Reaction: adenosine 3',5'-bisphosphate + Sulfatide = 3'-phosphoadenylyl sulfate + Galactosylceramide
Not balanced or not checked.
EC numbers: 2.8.2.11 (galactosylceramide sulfotransferase)

The same reaction in each source database:
- KEGG R06279: 3'-Phosphoadenylyl sulfate + Galactosylceramide <=> Adenosine 3',5'-bisphosphate + Sulfatide
